Proteinogenic Amino Acid Degradation

ModelSEED biochemistry holds 381 reactions in this class.

Broader classes: Amino Acid Degradation; Degradation/Utilization/Assimilation

Narrower classes: Glycine Degradation; L-alanine Degradation; L-arginine Degradation; L-asparagine Degradation; L-aspartate Biosynthesis; L-aspartate Degradation; L-cysteine Degradation; L-glutamate Degradation; L-glutamine Degradation; L-histidine Degradation; L-homocysteine Degradation; L-isoleucine Degradation; L-leucine Degradation; L-lysine Degradation; L-methionine Degradation; L-phenylalanine Degradation; L-proline Degradation; L-serine Degradation; L-threonine Degradation; L-tryptophan Degradation; L-tyrosine Degradation; L-valine Degradation; Putrescine Biosynthesis

Pathways whose reactions all fall in this class (158):
- 2-amino-3-carboxymuconate semialdehyde degradation to 2-hydroxypentadienoate (6 reactions)
- 2-amino-3-carboxymuconate semialdehyde degradation to glutaryl-CoA (7 reactions)
- 2-hydroxypenta-2,4-dienoate degradation (4 reactions)
- 2-oxobutanoate degradation I (5 reactions)
- 4-aminobutanoate degradation I (2 reactions)
- 4-aminobutanoate degradation II (2 reactions)
- 4-aminobutanoate degradation IV (2 reactions)
- 4-hydroxyphenylpyruvate biosynthesis (1 reactions)
- acetate and ATP formation from acetyl-CoA I (2 reactions)
- acetate and ATP formation from acetyl-CoA II (1 reactions)
- aminopropanol phosphate biosynthesis I (2 reactions)
- anthranilate degradation IV (aerobic) (2 reactions)
- arginine dependent acid resistance (1 reactions)
- creatine biosynthesis (2 reactions)
- GABA shunt (6 reactions)
- glutaryl-CoA degradation (6 reactions)
- glycine biosynthesis II (4 reactions)
- glycine biosynthesis IV (1 reactions)
- glycine cleavage (4 reactions)
- glycine degradation (Stickland reaction) (3 reactions)
- hydrogen production III (2 reactions)
- hydrogen production VIII (2 reactions)
- imidazole-lactate degradation (4 reactions)
- indole-3-acetate biosynthesis VI (bacteria) (3 reactions)
- L-alanine biosynthesis II (1 reactions)
- L-alanine degradation I (7 reactions)
- L-alanine degradation II (to D-lactate) (3 reactions)
- L-alanine degradation III (1 reactions)
- L-alanine degradation IV (1 reactions)
- L-arginine degradation (Stickland reaction) (20 reactions)
- L-arginine degradation I (arginase pathway) (3 reactions)
- L-arginine degradation II (AST pathway) (5 reactions)
- L-arginine degradation III (arginine decarboxylase/agmatinase pathway) (2 reactions)
- L-arginine degradation IV (arginine decarboxylase/agmatine deiminase pathway) (3 reactions)
- L-arginine degradation IX (arginine:pyruvate transaminase pathway) (4 reactions)
- L-arginine degradation V (arginine deiminase pathway) (4 reactions)
- L-arginine degradation VI (arginase 2 pathway) (6 reactions)
- L-arginine degradation VII (arginase 3 pathway) (1 reactions)
- L-arginine degradation VIII (arginine oxidase pathway) (4 reactions)
- L-arginine degradation X (arginine monooxygenase pathway) (3 reactions)
- L-arginine degradation XI (2 reactions)
- L-arginine degradation XII (4 reactions)
- L-asparagine degradation I (1 reactions)
- L-asparagine degradation II (3 reactions)
- L-asparagine degradation III (mammalian) (3 reactions)
- L-aspartate biosynthesis (1 reactions)
- L-aspartate degradation I (1 reactions)
- L-aspartate degradation II (2 reactions)
- L-citrulline degradation (3 reactions)
- L-cysteine biosynthesis III (from L-homocysteine) (4 reactions)
- L-cysteine degradation I (3 reactions)
- L-cysteine degradation II (3 reactions)
- L-cysteine degradation III (3 reactions)
- L-glutamate biosynthesis I (1 reactions)
- L-glutamate biosynthesis II (3 reactions)
- L-glutamate biosynthesis III (1 reactions)
- L-glutamate degradation I (1 reactions)
- L-glutamate degradation II (2 reactions)
- L-glutamate degradation IV (5 reactions)
- L-glutamate degradation IX (via 4-aminobutanoate) (1 reactions)
- L-glutamate degradation V (via hydroxyglutarate) (12 reactions)
- L-glutamate degradation VI (to pyruvate) (4 reactions)
- L-glutamate degradation VII (to butanoate) (15 reactions)
- L-glutamate degradation VIII (to propanoate) (12 reactions)
- L-glutamate degradation X (3 reactions)
- L-glutamine degradation I (1 reactions)
- L-glutamine degradation II (1 reactions)
- L-histidine degradation I (4 reactions)
- L-histidine degradation II (5 reactions)
- L-histidine degradation III (9 reactions)
- L-histidine degradation IV (4 reactions)
- L-histidine degradation V (3 reactions)
- L-histidine degradation VI (10 reactions)
- L-isoleucine biosynthesis I (from threonine) (7 reactions)
- L-isoleucine degradation I (6 reactions)
- L-isoleucine degradation II (3 reactions)
- L-leucine degradation I (6 reactions)
- L-leucine degradation II (3 reactions)
- L-leucine degradation III (3 reactions)
- L-leucine degradation IV (Stickland reaction) (5 reactions)
- L-lysine degradation I (1 reactions)
- L-lysine degradation II (L-pipecolate pathway) (12 reactions)
- L-lysine degradation III (6 reactions)
- L-lysine degradation IV (5 reactions)
- L-lysine degradation IX (2 reactions)
- L-lysine degradation V (12 reactions)
- L-lysine degradation VI (3 reactions)
- L-lysine degradation VII (3 reactions)
- L-lysine degradation VIII (2 reactions)
- L-lysine degradation X (6 reactions)
- L-lysine degradation XI (mammalian) (7 reactions)
- L-lysine fermentation to acetate and butanoate (11 reactions)
- L-methionine degradation I (to L-homocysteine) (3 reactions)
- L-methionine degradation II (3 reactions)
- L-methionine degradation III (3 reactions)
- L-methionine salvage from L-homocysteine (4 reactions)
- L-ornithine degradation II (Stickland reaction) (14 reactions)
- L-phenylalanine degradation I (aerobic) (5 reactions)
- L-phenylalanine degradation II (anaerobic) (4 reactions)
- L-phenylalanine degradation III (5 reactions)
- L-phenylalanine degradation IV (mammalian, via side chain) (12 reactions)
- L-phenylalanine degradation V (3 reactions)
- L-phenylalanine degradation VI (Stickland reaction) (6 reactions)
- L-pipecolate biosynthesis (4 reactions)
- L-proline degradation (3 reactions)
- L-serine degradation (3 reactions)
- L-threonine degradation I (6 reactions)
- L-threonine degradation II (2 reactions)
- L-threonine degradation III (to methylglyoxal) (3 reactions)
- L-threonine degradation IV (2 reactions)
- L-threonine degradation V (2 reactions)
- L-tryptophan degradation I (via anthranilate) (5 reactions)
- L-tryptophan degradation II (via pyruvate) (3 reactions)
- L-tryptophan degradation III (eukaryotic) (20 reactions)
- L-tryptophan degradation IV (via indole-3-lactate) (3 reactions)
- L-tryptophan degradation IX (17 reactions)
- L-tryptophan degradation to 2-amino-3-carboxymuconate semialdehyde (7 reactions)
- L-tryptophan degradation V (side chain pathway) (24 reactions)
- L-tryptophan degradation VI (via tryptamine) (3 reactions)
- L-tryptophan degradation VIII (to tryptophol) (4 reactions)
- L-tryptophan degradation X (mammalian, via tryptamine) (4 reactions)
- L-tryptophan degradation XI (mammalian, via kynurenine) (24 reactions)
- L-tryptophan degradation XII (Geobacillus) (18 reactions)
- L-tryptophan degradation XIII (Stickland reaction) (6 reactions)
- L-tyrosine biosynthesis IV (1 reactions)
- L-tyrosine degradation I (5 reactions)
- L-tyrosine degradation II (3 reactions)
- L-tyrosine degradation III (5 reactions)
- L-tyrosine degradation IV (to 4-methylphenol) (4 reactions)
- L-tyrosine degradation V (Stickland reaction) (6 reactions)
- L-valine degradation I (9 reactions)
- L-valine degradation II (3 reactions)
- nitric oxide biosynthesis II (mammals) (4 reactions)
- phenylethylamine degradation I (3 reactions)
- propanoyl CoA degradation I (4 reactions)
- putrescine biosynthesis I (2 reactions)
- putrescine biosynthesis II (3 reactions)
- putrescine biosynthesis III (1 reactions)
- putrescine biosynthesis IV (4 reactions)
- putrescine degradation I (2 reactions)
- putrescine degradation II (7 reactions)
- pyruvate fermentation to acetate and alanine (4 reactions)
- pyruvate fermentation to acetate I (4 reactions)
- pyruvate fermentation to acetate III (3 reactions)
- pyruvate fermentation to acetate VII (4 reactions)
- pyruvate fermentation to butanoate (9 reactions)
- pyruvate fermentation to propanoate I (8 reactions)
- S-adenosyl-L-methionine biosynthesis (1 reactions)
- sulfite oxidation IV (1 reactions)
- superpathway of 4-aminobutanoate degradation (3 reactions)
- superpathway of Clostridium acetobutylicum acidogenic fermentation (11 reactions)
- superpathway of L-arginine and L-ornithine degradation (16 reactions)
- superpathway of L-arginine, putrescine, and 4-aminobutanoate degradation (14 reactions)
- superpathway of L-cysteine biosynthesis (mammalian) (7 reactions)
- superpathway of L-lysine degradation (45 reactions)
- superpathway of L-methionine salvage and degradation (20 reactions)
- superpathway of L-threonine metabolism (18 reactions)
- superpathway of ornithine degradation (11 reactions)